Drug: Naphazoline nitrate (JP18)
KEGG drug D01021
Also called: Privine (TN)

[Properties]
Formula: C14H14N2. HNO3
Exact mass: 273.1113
Mol weight: 273.29

[Efficacy]
Vasoconstrictor, alpha1-Adrenergic receptor agonist

[Targets]
ADRA1

[Pathways of the targets]
Neuroactive ligand-receptor interaction (hsa04080)
Vascular smooth muscle contraction (hsa04270)

[Class]
Cardiovascular agent
DG01456  Adrenergic receptor agonist
DG01450  alpha-Adrenergic receptor agonist
DG01448  alpha1-Adrenergic receptor agonist

[Classification]
Anatomical Therapeutic Chemical (ATC) classification > R RESPIRATORY SYSTEM > R01 NASAL PREPARATIONS > R01A DECONGESTANTS AND OTHER NASAL PREPARATIONS FOR TOPICAL USE > R01AA Sympathomimetics, plain > R01AA08 Naphazoline
Anatomical Therapeutic Chemical (ATC) classification > R RESPIRATORY SYSTEM > R01 NASAL PREPARATIONS > R01A DECONGESTANTS AND OTHER NASAL PREPARATIONS FOR TOPICAL USE > R01AB Sympathomimetics, combinations excl. corticosteroids > R01AB02 Naphazoline
Anatomical Therapeutic Chemical (ATC) classification > S SENSORY ORGANS > S01 OPHTHALMOLOGICALS > S01G DECONGESTANTS AND ANTIALLERGICS > S01GA Sympathomimetics used as decongestants > S01GA01 Naphazoline
Therapeutic category of drugs in Japan > 1  Agents affecting nervous system and sensory organs > 13  Agents affecting sensory organs > 131  Ophthalmic agents > 1316  Ophthalmic local vasoconstrictors
Therapeutic category of drugs in Japan > 1  Agents affecting nervous system and sensory organs > 13  Agents affecting sensory organs > 132  Otic and nasal agents > 1324  Otolaryngologic vasoconstrictors
Risk category of Japanese OTC drugs > Second-class OTC drugs > Inorganic and organic chemicals > Naphazoline
Drug groups > Cardiovascular agent > DG01456  Adrenergic receptor agonist > DG01450  alpha-Adrenergic receptor agonist > DG01448  alpha1-Adrenergic receptor agonist > DG01032  Naphazoline
Target-based classification of drugs > G Protein-coupled receptors > Rhodopsin family > Adrenaline > ADRA1
Drugs listed in the Japanese Pharmacopoeia > Chemicals

[Comment]
Imidazoline derivative
Therapeutic category: 1316 1324
ATC code: R01AA08 R01AB02 S01GA01
Chemical structure group: DG01032
Product (DG01032): D01021<JP>

[Cross-references]
CAS: 5144-52-5
PubChem: 7848084
LigandBox: D01021
NIKKAJI: J300.553D
